Pathway figure: Manually curated version of RISN
Paper: Systems Biomedicine of Rabies Delineates the Affected Signaling Pathways. Sadegh Azimzadeh Jamalkandi, et al. Front Microbiol. 2016;7:1688. PMC5098112, Figure 6
Automatic matches of the figure's words to Homo sapiens gene names (unchecked): APC, BAS, BOLA1, BAD

Caption: The manually curated version of RISN. The over- and under-expressed genes are colored green and yellow, respectively. The cellular membrane and nuclear membrane are depicted by gray solid and dashed lines, respectively. Proteins are depicted by rounded rectangles, and DNA and small metabolite molecules are shown by circle. The phosphorylated P protein activated by AKT is denoted by P*, however, for the sake of simplicity, its process is not shown in the signaling pathway. Viral components are depicted by red shapes but with different caps to delineate activatory and inhibitory effects of RABV on RISN.
